EC 3.1.3.16: protein-serine/threonine phosphatase (BRENDA) (part 17 of 30)
Reaction: [a protein]-serine/threonine phosphate + H2O = [a protein]-serine/threonine + phosphate

Function (continued):
- physiological function (PP5 enhances thermotolerance via forming multi-chaperone complexes with heat shock protein 90.2 under heat shock conditions (42°C) in Arabidopsis); Arabidopsis thaliana [Park 2012]
- physiological function (PstP is the only mycobacterial S/T protein phosphatase. PstP dephosphorylates two regulators of peptidoglycan in Mtb, FhaA and Wag31. FhaA and Wag31 are both regulators of mycobacterial cell wall metabolism); Mycobacterium tuberculosis [Shamma 2022]
- physiological function (PstP is the only mycobacterial S/T protein phosphatase. PstP is essential in Mycobacterium smegmatis. A negative charge on T134 of PstPMsmeg regulates peptidoglycan metabolism in starvation); Mycolicibacterium smegmatis [Shamma 2022]
- physiological function (SP-PTP is a secretory protein tyrosine phosphatase and plays a crucial role in group A Streptococcus (GAS) growth. As a group A Streptococcus, Streptococcus pyogenes is a human pathogen that causes high morbidity and mortality. It lacks a gene encoding tyrosine kinase but contains one encoding tyrosine phosphatase (SP-PTP). Enzymatically active SP-PTP plays a crucial role in cell division, the function of SP-PTP is physiologically relevant for GAS growth and cell division. SP-PTP is essential for GAS virulence); Streptococcus pyogenes serotype M1, Streptococcus pyogenes serotype M28 [Kant 2015]
- physiological function (TbALPH1 has all features required of an mRNA decapping enzyme. In vitro experiments confirm that ALPH1 can sensitise a capped RNA to Xrn1 in the presence of an RNA 5' polyphosphatase. ALPH1 has an essential role in trypanosome mRNA metabolism. The trypanosome ApaH-like phosphatase ALPH1 has all characteristics of an mRNA decapping enzyme. The enzyme is essential and localises to P-bodies); Trypanosoma brucei brucei [Kramer 2017]
- physiological function (calcineurin (PP2B) is a Ca2+-dependent phosphatase consisting of catalytic (CnA) and regulatory (CnB) subunits that link Ca2+- and phosphorylation-dependent signaling pathways. Serine/threonine protein phosphatases control dephosphorylation of numerous cardiac proteins, including a variety of ion channels and calcium-handling proteins, thereby providing precise post-translational regulation of cardiac electrophysiology and function); Homo sapiens [Heijman 2017]
- physiological function (calcineurin is one of the target molecules regulated by the changes of intracellular Ca2+ level, it has a regulatory role in Ca2+ cytosolic concentration and signaling in chondrogenic cells, Ca2+ plays an important role in chondrogenesis, cartilage formation and cartilage differentiation, overview); Gallus gallus [Matta 2008]
- physiological function (calcineurin play roles in various signaling pathways such as fertility, movement, body size regulation and serotonin-mediated egg laying); Caenorhabditis elegans [Lee 2009]
- physiological function (calcineurin plays an important role in brain function and in regulation of tau phosphorylation); Mus musculus [Luo 2008]
- physiological function (cytoplasmic accumulation of the enzyme induces Ebola virus transcription); Ebola virus sp. [Ilinykh 2014]
- physiological function (enzyme PhpP and StkP cooperatively regulate cell division of Streptococcus pneumoniae and phosphorylate putative RNA binding protein Jag); Streptococcus pneumoniae serotype 4 [Ulrych 2016]
- physiological function (isofom PPP1CC1 participates in actin-related function, mitosis, brain function, vesicular trafficking, and other functions); Homo sapiens [Gregorio 2014]
- physiological function (isoform PP1 plays critical roles in an enormous variety of cellular processes such as cell cycle progression, protein synthesis, carbohydrate metabolism and apoptosis); Homo sapiens [Zhang 2013]
- physiological function (isoform PPP1CA participates in nuclear function, androgen receptor signaling, TGFbeta signaling, protein synthesis, cell cylcle/apoptosis, brain function, actin-related function, centrosomal and other functions); Homo sapiens [Gregorio 2014]
- physiological function (isoform PPP1CB participates in muscle function, glycogen metabolism, nuclear function, cell shortening and spreading, and cellular homeostasis); Homo sapiens [Gregorio 2014]
- physiological function (opposing the protein kinase A axis are protein phosphatases that dephosphorylate regulatory proteins, e.g. ryanodine receptor and phospholamban in sarcoplasmic reticulum, troponin I and C-protein in the myofilaments, and the plasma membrane L-type calcium channel, and play an essential role in maintaining biochemical and functional phosphorylation homeostasis, overview); Homo sapiens [Chen 2008b]
- physiological function (overexpression of subunit PP2A Calpha reduces alkaline phosphatase activity. Osteoblast differentiation and mineralization are decreased in subunit PP2A Calpha-overexpressing cells, with reduction of bone-related genes including osterix, bone sialoprotein, and osteocalcin); Mus musculus [Okamura 2013]
- physiological function (phosphorylation of the aquaporin-2 (AQP2) water channel at four COOH-terminal serines plays a central role in the regulation of water permeability of the renal collecting duct. The level of phosphorylation at these sites is determined by a balance between phosphorylation by protein kinases and dephosphorylation by phosphatases. Serine/threonine phosphatases and aquaporin-2 regulation in renal collecting duct, overview); Mus musculus, Rattus norvegicus [LeMaire 2017]
- physiological function (protein phosphatase 1 (PP1) is an enzyme essential to cell viability in the malaria parasite Plasmodium falciparum. The activity of PP1 is regulated by the binding of regulatory subunits, of which there are 3 reported for the parasite to date); Plasmodium falciparum [Hollin 2016]
- physiological function (protein phosphatase 1 participates in cell cycle regulation, salinity tolerance, cytokinin production, embryo development, blue-light signaling, cell differentiation, cell patterning, cell division, and gene silencing. Protein phosphatase 2A is intimately involved in regulating intracellular responses to brassinosteroids. Functions of PP5 include roles in disease resistance, thermotolerance, and light detection, while PP7 is implicated in several sensory functions, in particular, light sensing through the regulation of cryptochrome and phytochrome); Arabidopsis thaliana [Uhrig 2013]
- physiological function (protein phosphatase 2A (PP2A) is a major intracellular protein phosphatase that plays crucial roles in hormone signal transduction and abiotic stress response. IbPP2A1 is an abiotic stress-responsive gene, but it cannot work alone in vitro); Ipomoea batatas [Xu 2017]
- physiological function (protein phosphatase PP1-3 is essential in conserving the intracellular organisation of the procyclic trypanosome cell); Trypanosoma brucei [Gallet 2014]
- physiological function (protein phosphatase PP2A controls a variety of cellular functions through a broad spectrum of substrates, including cell cycle regulation, apoptosis, mitosis and DNA damage repair, and controls major signaling pathways including the MAPK and AKT pathways. The RAS-related small GTPase RHOB positively regulates PP2A, one of the major cellular serine-threonine phosphatases, by recruiting its regulatory subunit B55. Role of the RHOB/PP2A/AKT1/RAC1 pathway in relation to mesenchymal migration and invasion in lung cancer, overview. RHOB binds and activates the tumor suppressor PP2A, RHOB binds to the catalytic subunit of PP2A. PP2A is known to play a prevalent role in dephosphorylating histone 2A (gH2AX) after treatment with the selective topoisomerase I inhibitor camptothecin); Homo sapiens [Calvayrac 2018]
- physiological function (reversible phosphorylation is a key mechanism that enables bacteria to sense and respond to changing environmental conditions. Alternative regulatory pathways controlled by Hanks-type serine/threonine kinases (STKs) and serine/threonine phosphatases (STPs) play an essential role in regulation of many different processes in bacteria, such as growth and cell division, cell wall biosynthesis, sporulation, biofilm formation, stress response, metabolic and developmental processes, as well as interactions (either pathogenic or symbiotic) with higher host organisms. Enzyme All1758 is a PP2C phosphatase involved in diazotrophic growth, cell morphology, and glycolipid synthesis); Nostoc sp. PCC 7120 = FACHB-418 [Janczarek 2018]
- physiological function (reversible phosphorylation is a key mechanism that enables bacteria to sense and respond to changing environmental conditions. Alternative regulatory pathways controlled by Hanks-type serine/threonine kinases (STKs) and serine/threonine phosphatases (STPs) play an essential role in regulation of many different processes in bacteria, such as growth and cell division, cell wall biosynthesis, sporulation, biofilm formation, stress response, metabolic and developmental processes, as well as interactions (either pathogenic or symbiotic) with higher host organisms. Enzyme IcfG is a PP2C phosphatase); Synechocystis sp. PCC 6803 [Janczarek 2018]
- physiological function (reversible phosphorylation is a key mechanism that enables bacteria to sense and respond to changing environmental conditions. Alternative regulatory pathways controlled by Hanks-type serine/threonine kinases (STKs) and serine/threonine phosphatases (STPs) play an essential role in regulation of many different processes in bacteria, such as growth and cell division, cell wall biosynthesis, sporulation, biofilm formation, stress response, metabolic and developmental processes, as well as interactions (either pathogenic or symbiotic) with higher host organisms. Enzyme PphA is a PPM phosphatase); Synechocystis sp. PCC 6803 [Janczarek 2018]
- physiological function (reversible phosphorylation is a key mechanism that enables bacteria to sense and respond to changing environmental conditions. Alternative regulatory pathways controlled by Hanks-type serine/threonine kinases (STKs) and serine/threonine phosphatases (STPs) play an essential role in regulation of many different processes in bacteria, such as growth and cell division, cell wall biosynthesis, sporulation, biofilm formation, stress response, metabolic and developmental processes, as well as interactions (either pathogenic or symbiotic) with higher host organisms. Enzyme PrpA is a PPP phosphatase); Escherichia coli [Janczarek 2018]
- physiological function (reversible phosphorylation is a key mechanism that enables bacteria to sense and respond to changing environmental conditions. Alternative regulatory pathways controlled by Hanks-type serine/threonine kinases (STKs) and serine/threonine phosphatases (STPs) play an essential role in regulation of many different processes in bacteria, such as growth and cell division, cell wall biosynthesis, sporulation, biofilm formation, stress response, metabolic and developmental processes, as well as interactions (either pathogenic or symbiotic) with higher host organisms. Enzyme PrpC is a PP2C phosphatase); Mycoplasmopsis synoviae, Mycoplasma pneumoniae [Janczarek 2018]
- physiological function (reversible phosphorylation is a key mechanism that enables bacteria to sense and respond to changing environmental conditions. Alternative regulatory pathways controlled by Hanks-type serine/threonine kinases (STKs) and serine/threonine phosphatases (STPs) play an essential role in regulation of many different processes in bacteria, such as growth and cell division, cell wall biosynthesis, sporulation, biofilm formation, stress response, metabolic and developmental processes, as well as interactions (either pathogenic or symbiotic) with higher host organisms. Enzyme PssZ is a PP2C phosphatase involved in cell envelope biogenesis, stress response, and motility); Rhizobium leguminosarum bv. viciae [Janczarek 2018]
- physiological function (reversible phosphorylation is a key mechanism that enables bacteria to sense and respond to changing environmental conditions. Alternative regulatory pathways controlled by Hanks-type serine/threonine kinases (STKs) and serine/threonine phosphatases (STPs) play an essential role in regulation of many different processes in bacteria, such as growth and cell division, cell wall biosynthesis, sporulation, biofilm formation, stress response, metabolic and developmental processes, as well as interactions (either pathogenic or symbiotic) with higher host organisms. Enzyme SpoIIE is a PPM phosphatase); Bacillus subtilis [Janczarek 2018]
- physiological function (reversible phosphorylation is a key mechanism that enables bacteria to sense and respond to changing environmental conditions. Alternative regulatory pathways controlled by Hanks-type serine/threonine kinases (STKs) and serine/threonine phosphatases (STPs) play an essential role in regulation of many different processes in bacteria, such as growth and cell division, cell wall biosynthesis, sporulation, biofilm formation, stress response, metabolic and developmental processes, as well as interactions (either pathogenic or symbiotic) with higher host organisms. Enzyme Stp1 is a PP2C phosphatase); Pseudomonas aeruginosa [Janczarek 2018]
- physiological function (reversible phosphorylation is a key mechanism that enables bacteria to sense and respond to changing environmental conditions. Alternative regulatory pathways controlled by Hanks-type serine/threonine kinases (STKs) and serine/threonine phosphatases (STPs) play an essential role in regulation of many different processes in bacteria, such as growth and cell division, cell wall biosynthesis, sporulation, biofilm formation, stress response, metabolic and developmental processes, as well as interactions (either pathogenic or symbiotic) with higher host organisms. The corresponding kinase to enzyme MG_207 is kinase MG_109. Enzyme MG_207 is a PPM phosphatase involved in cell signaling and virulence); Mycoplasma genitalium [Janczarek 2018]
- physiological function (reversible phosphorylation is a key mechanism that enables bacteria to sense and respond to changing environmental conditions. Alternative regulatory pathways controlled by Hanks-type serine/threonine kinases (STKs) and serine/threonine phosphatases (STPs) play an essential role in regulation of many different processes in bacteria, such as growth and cell division, cell wall biosynthesis, sporulation, biofilm formation, stress response, metabolic and developmental processes, as well as interactions (either pathogenic or symbiotic) with higher host organisms. The corresponding kinase to enzyme PhpP is kinase StkP. Enzyme PhpP is a PP2C phosphatase); Streptococcus pneumoniae [Janczarek 2018]
- physiological function (reversible phosphorylation is a key mechanism that enables bacteria to sense and respond to changing environmental conditions. Alternative regulatory pathways controlled by Hanks-type serine/threonine kinases (STKs) and serine/threonine phosphatases (STPs) play an essential role in regulation of many different processes in bacteria, such as growth and cell division, cell wall biosynthesis, sporulation, biofilm formation, stress response, metabolic and developmental processes, as well as interactions (either pathogenic or symbiotic) with higher host organisms. The corresponding kinase to enzyme Pph1 is kinase Pkn5. Enzyme Pph1 is a PP2C phosphatase); Myxococcus xanthus [Janczarek 2018]
- physiological function (reversible phosphorylation is a key mechanism that enables bacteria to sense and respond to changing environmental conditions. Alternative regulatory pathways controlled by Hanks-type serine/threonine kinases (STKs) and serine/threonine phosphatases (STPs) play an essential role in regulation of many different processes in bacteria, such as growth and cell division, cell wall biosynthesis, sporulation, biofilm formation, stress response, metabolic and developmental processes, as well as interactions (either pathogenic or symbiotic) with higher host organisms. The corresponding kinase to enzyme PppA is kinase PpkA. Enzyme PppA is a PP2C phosphatase); Pseudomonas aeruginosa [Janczarek 2018]
- physiological function (reversible phosphorylation is a key mechanism that enables bacteria to sense and respond to changing environmental conditions. Alternative regulatory pathways controlled by Hanks-type serine/threonine kinases (STKs) and serine/threonine phosphatases (STPs) play an essential role in regulation of many different processes in bacteria, such as growth and cell division, cell wall biosynthesis, sporulation, biofilm formation, stress response, metabolic and developmental processes, as well as interactions (either pathogenic or symbiotic) with higher host organisms. The corresponding kinase to enzyme PppL is kinase PknB. Enzyme PppL is a PP2C phosphatase); Streptococcus mutans [Janczarek 2018]
- physiological function (reversible phosphorylation is a key mechanism that enables bacteria to sense and respond to changing environmental conditions. Alternative regulatory pathways controlled by Hanks-type serine/threonine kinases (STKs) and serine/threonine phosphatases (STPs) play an essential role in regulation of many different processes in bacteria, such as growth and cell division, cell wall biosynthesis, sporulation, biofilm formation, stress response, metabolic and developmental processes, as well as interactions (either pathogenic or symbiotic) with higher host organisms. The corresponding kinase to enzyme PrpC is kinase BA-Stk1. Enzyme PrpC is a PP2C phosphatase); Bacillus anthracis [Janczarek 2018]
- physiological function (reversible phosphorylation is a key mechanism that enables bacteria to sense and respond to changing environmental conditions. Alternative regulatory pathways controlled by Hanks-type serine/threonine kinases (STKs) and serine/threonine phosphatases (STPs) play an essential role in regulation of many different processes in bacteria, such as growth and cell division, cell wall biosynthesis, sporulation, biofilm formation, stress response, metabolic and developmental processes, as well as interactions (either pathogenic or symbiotic) with higher host organisms. The corresponding kinase to enzyme PrpC is kinase PrkC. Enzyme PrpC is a PP2C phosphatase); Bacillus subtilis [Janczarek 2018]
- physiological function (reversible phosphorylation is a key mechanism that enables bacteria to sense and respond to changing environmental conditions. Alternative regulatory pathways controlled by Hanks-type serine/threonine kinases (STKs) and serine/threonine phosphatases (STPs) play an essential role in regulation of many different processes in bacteria, such as growth and cell division, cell wall biosynthesis, sporulation, biofilm formation, stress response, metabolic and developmental processes, as well as interactions (either pathogenic or symbiotic) with higher host organisms. The corresponding kinase to enzyme PstP is kinase PknB. Enzyme PstP is a PPM phosphatase); Mycobacterium tuberculosis [Janczarek 2018]
- physiological function (reversible phosphorylation is a key mechanism that enables bacteria to sense and respond to changing environmental conditions. Alternative regulatory pathways controlled by Hanks-type serine/threonine kinases (STKs) and serine/threonine phosphatases (STPs) play an essential role in regulation of many different processes in bacteria, such as growth and cell division, cell wall biosynthesis, sporulation, biofilm formation, stress response, metabolic and developmental processes, as well as interactions (either pathogenic or symbiotic) with higher host organisms. The corresponding kinase to enzyme SP-STP is kinase SP-STK. The enzyme is a PP2C phosphatase); Streptococcus pyogenes serotype M6 [Janczarek 2018]
- physiological function (reversible phosphorylation is a key mechanism that enables bacteria to sense and respond to changing environmental conditions. Alternative regulatory pathways controlled by Hanks-type serine/threonine kinases (STKs) and serine/threonine phosphatases (STPs) play an essential role in regulation of many different processes in bacteria, such as growth and cell division, cell wall biosynthesis, sporulation, biofilm formation, stress response, metabolic and developmental processes, as well as interactions (either pathogenic or symbiotic) with higher host organisms. The corresponding kinase to enzyme Stp1 is kinase Stk1. Enzyme Stp1 is a PP2C phosphatase); Streptococcus agalactiae, Staphylococcus aureus [Janczarek 2018]
- physiological function (reversible phosphorylation is a key mechanism that enables bacteria to sense and respond to changing environmental conditions. Alternative regulatory pathways controlled by Hanks-type serine/threonine kinases (STKs) and serine/threonine phosphatases (STPs) play an essential role in regulation of many different processes in bacteria, such as growth and cell division, cell wall biosynthesis, sporulation, biofilm formation, stress response, metabolic and developmental processes, as well as interactions (either pathogenic or symbiotic) with higher host organisms. The corresponding kinase to enzyme StpA is kinase Stk. Enzyme StpA is a PP2C phosphatase); Enterococcus faecium [Janczarek 2018]
- physiological function (reversible phosphorylation is a key mechanism that enables bacteria to sense and respond to changing environmental conditions. Alternative regulatory pathways controlled by Hanks-type serine/threonine kinases (STKs) and serine/threonine phosphatases (STPs) play an essential role in regulation of many different processes in bacteria, such as growth and cell division, cell wall biosynthesis, sporulation, biofilm formation, stress response, metabolic and developmental processes, as well as interactions (either pathogenic or symbiotic) with higher host organisms. The enzyme is a PP2C phosphatase); Listeria monocytogenes serotype 1/2a [Janczarek 2018]
- physiological function (role of enzyme PPP5C in glioma cell migration, overview. PPP5C is essential for glioma cell growth and serve as a promising therapeutic target in human gliomas); Homo sapiens [Zhi 2015]
- physiological function (serine/threonine protein phosphatase PstP of Mycobacterium tuberculosis is necessary for accurate cell division and survival of pathogen, role for PstP in regulating cell division events. The activity of PstP is essential for mycobacterial growth. All of the enzyme domains, including the extracellular domain, are necessary for enzyme activity in vivo. The catalytic activity of PstP is absolutely essential for the in vitro growth); Mycolicibacterium smegmatis, Mycobacterium tuberculosis [Sharma 2016]
- physiological function (serine/threonine protein phosphatases control dephosphorylation of numerous cardiac proteins, including a variety of ion channels and calcium-handling proteins, thereby providing precise post-translational regulation of cardiac electrophysiology and function. Dephosphorylation of I-1, the regulatory subunit I-1 (PPP1R1A) of phosphatase PP1, by PP2A deactivates I-1 and thus activates enzyme PP1. PP2A-A (PPP2R1) expression is unchanged in cAF patients, but the expression of PP2A-C (PPP2C) is increased, potentially explaining the increased enzymatic activity. By contrast, PP2A-C expression is unchanged in pAF patients. Functional regulation by PP2A is spatially-heterogeneous. Regulatory subunits may also play a critical inhibitory role in the regulation of PP2A activity in the heart. For example, B56alpha (PPP2R5A) overexpression decreases phosphatase activity and increases RyR2 phosphorylation, whereas loss of B56alpha results in PP2A-mediated RyR2 dephosphorylation. Atrial contractility is also regulated by phosphorylation of contractile proteins, including the inhibitory troponin subunit (TnI), which influences Ca2+-sensitivity of the myofilaments and cMyBP-C, which determines Ca2+-sensitivity and kinetics of cross-bridge cycling. PP1 and PP2A are the major phosphatases controlling dephosphorylation of myofilament proteins. PP1 preferentially dephosphorylates Ser23/24 on TnI, whereas PP2A induces a more uniform dephosphorylation); Homo sapiens [Heijman 2017]
- physiological function (serine/threonine protein phosphatases control dephosphorylation of numerous cardiac proteins, including a variety of ion channels and calcium-handling proteins, thereby providing precise post-translational regulation of cardiac electrophysiology and function. The PP2A-catalytic subunit can bind directly to the poreforming L-type Ca2+-channel alpha1C-subunit, in close proximity to the PKA phosphorylation site Ser1928, but this interaction can be further modulated by multiple regulatory subunits and other phosphatases. Disruption of PP2A binding using inhibitory peptides increase the L-type Ca2+-current, suggesting an important inhibitory role for channel-bound PP2A. PP1 and PP2A are the major phosphatases controlling dephosphorylation of myofilament proteins. PP1 preferentially dephosphorylates Ser23/24 on TnI, whereas PP2A induces a more uniform dephosphorylation); Homo sapiens [Heijman 2017]
- physiological function (the Ca2+/calmodulin-dependent protein phosphatase calcineurin is a key mediator in antigen-specific T-cell activation); Homo sapiens [Erdmann 2010]
- physiological function (the Escherichia coli eSTP acts to dephosphorylate another Ser/Thr kinase that is encoded in the same operon. Regulatory reversible protein phosphorylation is a conserved mechanism of signaling in all biological systems); Escherichia coli [Rajagopalan 2018]
- physiological function (the Sj-pp1c genes are involved in controlling worm development and maturation mainly by regulating cell proliferation, eggshell synthesis, nutritional metabolism, cytoskeleton organization, and neural process. Fundamental contribution of Sj-PP1c to molecular mechanisms underlying the reproductive biology of schistosomes); Schistosoma japonicum [Zhao 2018]
- physiological function (the Sj-pp1c genes are involved in controlling wormdevelopment and maturation mainly by regulating cell proliferation, eggshell synthesis, nutritional metabolism, cytoskeleton organization, and neural process. Fundamental contribution of Sj-PP1c to molecular mechanisms underlying the reproductive biology of schistosomes); Schistosoma japonicum [Zhao 2018]
- physiological function (the enzyme is essential for asexual development and plant infection); Pyricularia oryzae [Du 2013]
- physiological function (the enzyme is involved in regulation of diverse enzyme functions via de-/activation of phosphoproteins through dephosphorylation, in the same way its inhibitor protein phosphatase-1 inhibitor-1, phosphoproteomic analysis, overview); Mus musculus [Nicolaou 2009a]
- physiological function (the enzyme plays a significant role in the maintenance of endothelial cell cytoskeleton and barrier function with special focus on the Balpha (regulatory) subunit of protein phosphatase 2A. The PP2A Balpha regulatory subunit associates with adherent junction proteins); Homo sapiens [Kasa 2013]
- physiological function (the protein tyrosine phosphatase nonreceptor type 12 (PTPN12) is a multifunctional protein. A CDK2-mediated phosphorylation-based substrate recognition mechanism of PTPN12 orchestrated signaling crosstalk between the oncogenic CDK2 and HER2 pathways); Homo sapiens [Li 2018]
- physiological function (the serine/threonine phosphatase DhSIT4 modulates cell cycle, salt tolerance and cell wall integrity in halotolerant yeast Debaryomyces hansenii, role of DhSIT4 in cell wall integrity (CWI) signaling pathway in Debaryomyces hansenii); Debaryomyces hansenii [Chawla 2017]
- physiological function (the stable and dynamic subsets of microtubules are differentially regulated by protein phosphorylation-dependent mechanism. Calcineurin is a major neuronal Ser/Thr protein phosphatase playing a role in the homeostasis of the neuronal cytoskeleton. The enzyme interacts with and dephosphorylates a variety of cytoskeletal proteins, resulting in major regulation of neuronal cytoskeletal dynamics. Calcineurin is the most abundant calmodulin-binding protein in adult brain, where it plays an important role in memory and plasticity. Calcineurin is responsible for alterations in the microtubule cytoskeleton during changes in synaptic function. It also binds to tau and co-localises with tau on microtubules. Calcineurin is especially well positioned to mediate interactions between microtubule and actin cytoskeletal systems during neuritogenesis. The MAP2 protein is differentially dephosphorylated by protein phosphatases PP2A, PP1 and calcineurin. PP2A, PP1 and calcineurin dephosphorylate MAPs, thereby affecting microtubule assembly. Regulation of neurofilaments by PP2A, PP1 and calcineurin, significance of neurofilament (de)phosphorylation in neuronal homeostasis); Homo sapiens [Hoffman 2017]
- physiological function (the stable and dynamic subsets of microtubules are differentially regulated by protein phosphorylation-dependent mechanism. PP1 is a major neuronal Ser/Thr protein phosphatase playing a role in the homeostasis of the neuronal cytoskeleton. The enzyme interacts with and dephosphorylates a variety of cytoskeletal proteins, resulting in major regulation of neuronal cytoskeletal dynamics. The MAP2 protein is differentially dephosphorylated by protein phosphatases PP2A, PP1 and calcineurin. PP2A, PP1 and calcineurin dephosphorylate MAPs, thereby affecting microtubule assembly. Regulation of neurofilaments by PP2A, PP1, and calcineurin, significance of neurofilament (de)phosphorylation in neuronal homeostasis); Homo sapiens [Hoffman 2017]

References:
[Luo 2008] Luo, J.; Ma, J.; Yu, D.Y.; Bu, F.; Zhang, W.; Tu, L.H.; Wei, Q. Infusion of FK506, a specific inhibitor of calcineurin, induces potent tau hyperphosphorylation in mouse brain (2008), Brain Res. Bull., 76, 464-468.
[Matta 2008] Matta, C.; Fodor, J.; Szijgyarto, Z.; Juhasz, T.; Gergely, P.; Csernoch, L.; Zakany, R. Cytosolic free Ca2+ concentration exhibits a characteristic temporal pattern during in vitro cartilage differentiation: a possible regulatory role of calcineurin in Ca-signalling of chondrogenic cells (2008), Cell Calcium, 44, 310-323.
[Nicolaou 2009a] Nicolaou, P.; Rodriguez, P.; Ren, X.; Zhou, X.; Qian, J.; Sadayappan, S.; Mitton, B.; Pathak, A.; Robbins, J.; Hajjar, R.J.; Jones, K.; Kranias, E.G. Inducible expression of active protein phosphatase-1 inhibitor-1 enhances basal cardiac function and protects against ischemia/reperfusion injury (2009), Circ. Res., 104, 1012-1020.
[Chen 2008b] Chen, G.; Zhou, X.; Nicolaou, P.; Rodriguez, P.; Song, G.; Mitton, B.; Pathak, A.; Zachariah, A.; Fan, G.C.; Dorn, G.W.; Kranias, E.G. A human polymorphism of protein phosphatase-1 inhibitor-1 is associated with attenuated contractile response of cardiomyocytes to beta-adrenergic stimulation (2008), FASEB J., 22, 1790-1796.
[Erdmann 2010] Erdmann, F.; Weiwad, M.; Kilka, S.; Karanik, M.; Paetzel, M.; Baumgrass, R.; Liebscher, J.; Fischer, G. The novel calcineurin inhibitor CN585 has potent immunosuppressive properties in stimulated human T cells (2010), J. Biol. Chem., 285, 1888-1898.
[Lee 2009] Lee, S.U.; Song, H.O.; Lee, W.; Singaravelu, G.; Yu, J.R.; Park, W.Y. Identification and characterization of a putative basic helix-loop-helix (bHLH) transcription factor interacting with calcineurin in C. elegans (2009), Mol. Cells, 28, 455-461.
[Du 2013] Du, Y.; Shi, Y.; Yang, J.; Chen, X.; Xue, M.; Zhou, W.; Peng, Y.L. A serine/threonine-protein phosphatase PP2A catalytic subunit is essential for asexual development and plant infection in Magnaporthe oryzae (2013), Curr. Genet., 59, 33-41.
[Zhang 2013] Zhang, M.; Yogesha, S.D.; Mayfield, J.E.; Gill, G.N.; Zhang, Y. Viewing serine/threonine protein phosphatases through the eyes of drug designers (2013), FEBS J., 280, 4739-4760.
[Ilinykh 2014] Ilinykh, P.A.; Tigabu, B.; Ivanov, A.; Ammosova, T.; Obukhov, Y.; Garron, T.; Kumari, N.; Kovalskyy, D.; Platonov, M.O.; Naumchik, V.S.; Freiberg, A.N.; Nekhai, S.; Bukreyev, A. Role of protein phosphatase 1 in dephosphorylation of Ebola virus VP30 protein and its targeting for the inhibition of viral transcription (2014), J. Biol. Chem., 289, 22723-22738.
[Okamura 2013] Okamura, H.; Yoshida, K.; Yang, D.; Haneji, T. Protein phosphatase 2A Calpha regulates osteoblast differentiation and the expressions of bone sialoprotein and osteocalcin via osterix transcription factor (2013), J. Cell. Physiol., 228, 1031-1037.
[Kasa 2013] Kasa, A.; Czikora, I.; Verin, A.D.; Gergely, P.; Csortos, C. Protein phosphatase 2A activity is required for functional adherent junctions in endothelial cells (2013), Microvasc. Res., 89, 86-94.
[Gallet 2014] Gallet, C.; Demonchy, R.; Koppel, C.; Grellier, P.; Kohl, L. A Protein Phosphatase 1 involved in correct nucleus positioning in trypanosomes (2014), Mol. Biochem. Parasitol., 192, 49-54.
[Park 2012] Park, J.H.; Kim, W.Y.; Chae, H.B.; Kim, M.G.; Lee, S.Y. Serine/threonine protein phosphatase 5 (PP5) interacts with substrate under heat stress conditions and forms protein complex in Arabidopsis (2012), Plant Signal. Behav., 7, 535-538.
[Gregorio 2014] Gregorio, L.K.; Esteves, S.L.; Fardilha, M. Protein phosphatase 1 catalytic isoforms: specificity toward interacting proteins (2014), Transl. Res., 164, 366-391.
[Uhrig 2013] Uhrig, R.G.; Labandera, A.M.; Moorhead, G.B. Arabidopsis PPP family of serine/threonine protein phosphatases: many targets but few engines (2013), Trends Plant Sci., 18, 505-513.
[LeMaire 2017] LeMaire, S.; Raghuram, V.; Grady, C.R.; Pickering, C.M.; Chou, C.-L.; Umejiego, E.N.; Knepper, M.A. Serine/threonine phosphatases and aquaporin-2 regulation in renal collecting duct (2017), Am. J. Physiol. Renal. Physiol., 312, F84-F95 .
[Hollin 2016] Hollin, T.; De Witte, C.; Lenne, A.; Pierrot, C.; Khalife, J. Analysis of the interactome of the Ser/Thr protein phosphatase type 1 in Plasmodium falciparum (2016), BMC Genomics, 17, 246 .
[Ulrych 2016] Ulrych, A.; Holeckova, N.; Goldova, J.; Doubravova, L.; Benada, O.; Kofronova, O.; Halada, P.; Branny, P. Characterization of pneumococcal Ser/Thr protein phosphatase phpP mutant and identification of a novel PhpP substrate, putative RNA binding protein Jag (2016), BMC Microbiol., 16, 247 .
[Zhi 2015] Zhi, X.; Zhang, H.; He, C.; Wei, Y.; Bian, L.; Li, G. Serine/threonine protein phosphatase-5 accelerates cell growth and migration in human glioma (2015), Cell. Mol. Neurobiol., 35, 669-677 .
[Zhao 2018] Zhao, L.; Lu, Z.; He, X.; Mughal, M.; Fang, R.; Zhou, Y.; Zhao, J.; Gasser, R.; Grevelding, C.; Ye, Q.; Hu, M. Serine/threonine protein phosphatase 1 (PP1) controls growth and reproduction in Schistosoma japonicum (2018), FASEB J., 32, 6626-6642 .
[Li 2018] Li, H.; Yang, D.; Ning, S.; Xu, Y.; Yang, F.; Yin, R.; Feng, T.; Han, S.; Guo, L.; Zhang, P.; Qu, W.; Guo, R.; Song, C.; Xiao, P.; Zhou, C.; Xu, Z.; Sun, J.P.; Yu, X. Switching of the substrate specificity of protein tyrosine phosphatase N12 by cyclin-dependent kinase 2 phosphorylation orchestrating 2 oncogenic pathways (2018), FASEB J., 32, 73-82 .
[Chawla 2017] Chawla, S.; Kundu, D.; Randhawa, A.; Mondal, A.K. The serine/threonine phosphatase DhSIT4 modulates cell cycle, salt tolerance and cell wall integrity in halo tolerant yeast Debaryomyces hansenii (2017), Gene, 606, 1-9 .
[Janczarek 2018] Janczarek, M.; Vinardell, J.M.; Lipa, P.; Karas, M. Hanks-type Serine/threonine protein kinases and phosphatases in bacteria roles in signaling and adaptation to various environments (2018), Int. J. Mol. Sci., 19, 2872-2901 .
[Rajagopalan 2018] Rajagopalan, K.; Dworkin, J. Identification and biochemical characterization of a novel protein phosphatase 2C-like Ser/Thr phosphatase in Escherichia coli (2018), J. Bacteriol., 200, e00225-18 .
[Sharma 2016] Sharma, A.K.; Arora, D.; Singh, L.K.; Gangwal, A.; Sajid, A.; Molle, V.; Singh, Y.; Nandicoori, V.K. Serine/threonine protein phosphatase PstP of Mycobacterium tuberculosis is necessary for accurate cell division and survival of pathogen (2016), J. Biol. Chem., 291, 24215-24230 .
[Heijman 2017] Heijman, J.; Ghezelbash, S.; Wehrens, X.H.T.; Dobrev, D. Serine/threonine phosphatases in atrial fibrillation (2017), J. Mol. Cell. Cardiol., 103, 110-120 .
[Hoffman 2017] Hoffman, A.; Taleski, G.; Sontag, E. The protein serine/threonine phosphatases PP2A, PP1 and calcineurin A triple threat in the regulation of the neuronal cytoskeleton (2017), Mol. Cell. Neurosci., 84, 119-131 .
[Kant 2015] Kant, S.; Agarwal, S.; Pancholi, P.; Pancholi, V. The Streptococcus pyogenes orphan protein tyrosine phosphatase, SP-PTP, possesses dual specificity and essential virulence regulatory functions (2015), Mol. Microbiol., 97, 515-540 .
[Calvayrac 2018] Calvayrac, O.; Pradines, A.; Favre, G. RHOB expression controls the activity of serine/threonine protein phosphatase PP2A to modulate mesenchymal phenotype and invasion in non-small cell lung cancers (2018), Small GTPases, 9, 339-344 .
[Xu 2017] Xu, P.; Yong, B.; Shao, H.; Shen, J.; He, B.; Ma, Q.; Yuan, X.; Wang, Y. Cloning and characterization of a serine/threonine protein phosphatase 2A-encoding gene IbPP2A1 from Ipomoea batatas (L.) lam (2017), Turk. J. Biol., 41, 148-157 .
[Kramer 2017] Kramer, S. The ApaH-like phosphatase TbALPH1 is the major mRNA decapping enzyme of trypanosomes (2017), PLoS Pathog., 13, e1006456 .
[Shamma 2022] Shamma, F.; Rego, E.H.; Boutte, C.C. Mycobacterial serine/threonine phosphatase PstP is phosphoregulated and localized to mediate control of cell wall metabolism (2022), Mol. Microbiol., 118, 47-60.